Ligand: Serpinh1
Organism: Mus musculus
Protein name: Serpin H1

Receptors in cell-cell communication lists:
NONE: listed by Yuzwa 2016